Menaquinone biosynthesis: steps and enzymes across species

Class: Quinol/quinone metabolism. Curated in 475 organisms.

Members:
- 2-succinyl-5-enolpyruvyl-6-hydroxy-3-cyclohexene-1-carboxylate synthase (EC 2.2.1.9), 231 proteins: isochorismate + 2-oxoglutarate + H(+) = 5-enolpyruvoyl-6-hydroxy-2-succinyl-cyclohex-3-ene-1-carboxylate + CO2
- o-succinylbenzoate synthase (EC 4.2.1.113), 81 proteins: (1R,6R)-6-hydroxy-2-succinyl-cyclohexa-2,4-diene-1-carboxylate = 2-succinylbenzoate + H2O
- 2-succinyl-6-hydroxy-2,4-cyclohexadiene-1-carboxylate synthase (EC 4.2.99.20), 61 proteins: 5-enolpyruvoyl-6-hydroxy-2-succinyl-cyclohex-3-ene-1-carboxylate = (1R,6R)-6-hydroxy-2-succinyl-cyclohexa-2,4-diene-1-carboxylate + pyruvate
- 2-succinylbenzoate--CoA ligase (EC 6.2.1.26), 45 proteins: 2-succinylbenzoate + ATP + CoA = 2-succinylbenzoyl-CoA + AMP + diphosphate
- 1,4-dihydroxy-2-naphthoyl-CoA synthase (EC 4.1.3.36), 20 proteins: 2-succinylbenzoyl-CoA + H(+) = 1,4-dihydroxy-2-naphthoyl-CoA + H2O
- UbiA prenyltransferase domain-containing protein 1 (EC 2.5.1.-, 2.5.1.39), 7 proteins: menadiol + (2E,6E,10E)-geranylgeranyl diphosphate = menaquinol-4 + diphosphate; all-trans-decaprenyl diphosphate + 4-hydroxybenzoate = 4-hydroxy-3-(all-trans-decaprenyl)benzoate + diphosphate
- Aminodeoxyfutalosine deaminase (EC 3.5.4.40), 5 proteins: 6-amino-6-deoxyfutalosine + H2O + H(+) = futalosine + NH4(+)
- o-succinylbenzoate synthase (EC 4.2.1.113, 5.1.1.-), 5 proteins: (1R,6R)-6-hydroxy-2-succinyl-cyclohexa-2,4-diene-1-carboxylate = 2-succinylbenzoate + H2O
- Isochorismate synthase MenF (EC 5.4.4.2), 4 proteins: chorismate = isochorismate
- Menaquinone reductase (EC 1.3.99.38), 3 proteins: menaquinone-9 + AH2 = beta-dihydromenaquinone-9 + A
- Chorismate dehydratase (EC 4.2.1.151), 3 proteins: chorismate = 3-[(1-carboxyvinyl)-oxy]benzoate + H2O
- Futalosine hydrolase (EC 3.2.2.26), 3 proteins: futalosine + H2O = dehypoxanthine futalosine + hypoxanthine
- Aminodeoxyfutalosine nucleosidase (EC 3.2.2.30, 3.2.2.9), 3 proteins: 6-amino-6-deoxyfutalosine + H2O = dehypoxanthine futalosine + adenine; S-adenosyl-L-homocysteine + H2O = S-(5-deoxy-D-ribos-5-yl)-L-homocysteine + adenine; S-methyl-5'-thioadenosine + H2O = 5-(methylsulfanyl)-D-ribose + adenine; 5'-deoxyadenosine + H2O = 5-deoxy-D-ribose + adenine
- Putative 2-succinyl-6-hydroxy-2,4-cyclohexadiene-1-carboxylate synthase (EC 4.2.99.20), 2 proteins: 5-enolpyruvoyl-6-hydroxy-2-succinyl-cyclohex-3-ene-1-carboxylate = (1R,6R)-6-hydroxy-2-succinyl-cyclohexa-2,4-diene-1-carboxylate + pyruvate
- 1,4-dihydroxy-2-naphthoyl-CoA hydrolase (EC 3.1.2.28), 2 proteins: 1,4-dihydroxy-2-naphthoyl-CoA + H2O = 1,4-dihydroxy-2-naphthoate + CoA + H(+)
- Probable 2-succinylbenzoate--CoA ligase (EC 6.2.1.26), 2 proteins: 2-succinylbenzoate + ATP + CoA = 2-succinylbenzoyl-CoA + AMP + diphosphate
- Putative isochorismate synthase MenF (EC 5.4.4.2), 2 proteins: chorismate = isochorismate
- Cyclic dehypoxanthine futalosine synthase (EC 1.21.98.1), 2 proteins: dehypoxanthine futalosine + S-adenosyl-L-methionine = cyclic dehypoxanthinylfutalosinate + 5'-deoxyadenosine + L-methionine + H(+)
- 1,4-dihydroxy-6-naphtoate synthase (EC 4.1.99.29), 2 proteins: cyclic dehypoxanthinylfutalosinate = 1,4-dihydroxy-6-naphthoate + dihydroxyacetone
- Aminodeoxyfutalosine synthase (EC 2.5.1.120), 2 proteins: 3-[(1-carboxyvinyl)-oxy]benzoate + S-adenosyl-L-methionine + H2O = 6-amino-6-deoxyfutalosine + hydrogencarbonate + L-methionine + H(+)
- UbiA prenyltransferase domain-containing protein 1 (EC 2.5.1.-), 1 protein: menadiol + (2E,6E,10E)-geranylgeranyl diphosphate = menaquinol-4 + diphosphate
- UbiA prenyltransferase domain-containing protein 1 homolog (EC 2.5.1.-), 1 protein

Sub-pathway: menaquinol from 1,4-dihydroxy-2-naphthoate
Step 1 of 2:
- 1,4-dihydroxy-2-naphthoate octaprenyltransferase (EC 2.5.1.74), 7 proteins: an all-trans-polyprenyl diphosphate + 1,4-dihydroxy-2-naphthoate + H(+) = a 2-demethylmenaquinol + CO2 + diphosphate
Step 2 of 2:
- Ubiquinone/menaquinone biosynthesis C-methyltransferase UbiE (EC 2.1.1.163, 2.1.1.201), 269 proteins: a 2-demethylmenaquinol + S-adenosyl-L-methionine = a menaquinol + S-adenosyl-L-homocysteine + H(+); a 2-methoxy-6-(all-trans-polyprenyl)benzene-1,4-diol + S-adenosyl-L-methionine = a 5-methoxy-2-methyl-3-(all-trans-polyprenyl)benzene-1,4-diol + S-adenosyl-L-homocysteine + H(+)
- Demethylmenaquinone methyltransferase (EC 2.1.1.163), 118 proteins: a 2-demethylmenaquinol + S-adenosyl-L-methionine = a menaquinol + S-adenosyl-L-homocysteine + H(+)
